Reaction class: C1a-C2a:*-*:C2c-C2c; C1b-C1x:O2b+*-*+C1y:C2b-C1y; C2b-C1y:*-C1x:C1b+C2c-C1x+C2c; C2b-C1y:*-C2y:C1b+C2c-C1x+C1y; C2b-C2y:*-C1y:C1b+C2c-C1x+C2y; C2c-C1y:*-*:C1a+C1b+C2b-C1a+C1x+C1y
KEGG reaction class RC02698 (atom-type changes at the reaction centre, the different atoms and the matched atoms)

[Substrate-product pairs]
  trans,trans-Farnesyl diphosphate / delta-Guaiene

[Reactions]
  trans,trans-Farnesyl diphosphate <=> delta-Guaiene + Diphosphate (R09893)
